Reaction: (S)-methylmalonyl-CoA (MNXM1107904) + 2 NADPH (MNXM738702) + Hepta-methyl dotriacontanoic acid (7 methyl branches) (MNXM7414) = CO2 (MNXM13) + Octa-methyl tetracontatricosanoic acid (C34:0, 8 methyl-branched carbons) (MNXM4754) + 2 NADP(+) (MNXM5) + CoA (MNXM727276) + H2O (WATER)
Not balanced or not checked.
Compounds:
- (S)-methylmalonyl-CoA (MNXM1107904; chebi:57327), C25H35N7O19P3S, charge -5, SMILES C[C@@H](C(=O)[O-])C(=O)SCCNC(=O)CCNC(=O)[C@H](O)C(C)(C)COP(=O)([O-])OP(=O)([O-])OC[C@H]1O[C@@H](N2C=NC3=C2N=CN=C3N)[C@H](O)[C@@H]1OP(=O)([O-])[O-]
- NADPH (MNXM738702; chebi:57783), C21H26N7O17P3, charge -4, SMILES NC(=O)C1=CN([C@@H]2O[C@H](COP(=O)([O-])OP(=O)([O-])OC[C@H]3O[C@@H](N4C=NC5=C4N=CN=C5N)[C@H](OP(=O)([O-])[O-])[C@@H]3O)[C@@H](O)[C@H]2O)C=CC1
- Hepta-methyl dotriacontanoic acid (7 methyl branches) (MNXM7414; biggM:hpmdtria)
- CO2 (MNXM13; chebi:16526), CO2, charge 0, SMILES O=C=O
- Octa-methyl tetracontatricosanoic acid (C34:0, 8 methyl-branched carbons) (MNXM4754; biggM:omtta)
- NADP(+) (MNXM5; chebi:58349), C21H25N7O17P3, charge -3, SMILES NC(=O)C1=CC=C[N+]([C@@H]2O[C@H](COP(=O)([O-])OP(=O)([O-])OC[C@H]3O[C@@H](N4C=NC5=C4N=CN=C5N)[C@H](OP(=O)([O-])[O-])[C@@H]3O)[C@@H](O)[C@H]2O)=C1
- CoA (MNXM727276; chebi:57287), C21H32N7O16P3S, charge -4, SMILES CC(C)(COP(=O)([O-])OP(=O)([O-])OC[C@H]1O[C@@H](N2C=NC3=C2N=CN=C3N)[C@H](O)[C@@H]1OP(=O)([O-])[O-])[C@@H](O)C(=O)NCCC(=O)NCCS
- H2O (WATER; mnx:WATER), H2O, charge 0, SMILES [H]O[H]

The same reaction in each source database:
- BiGG: CO2 CO2 + Coenzyme A + H2O H2O + 2 Nicotinamide adenine dinucleotide phosphate + Octa-methyl tetracontatricosanoic acid (C34:0, 8 methyl-branched carbons) = 3 H+ + (S)-Methylmalonyl-CoA + 2 Nicotinamide adenine dinucleotide phosphate - reduced + Hepta-methyl dotriacontanoic acid (7 methyl branches)
- ModelSEED: 2 NADPH + 3 H+ + D-methylmalonyl-CoA + hepta-methyl dotriacontanoic acid (7 methyl branches) = H2O + 2 NADP + CoA + CO2 + octa-methyl tetracontatricosanoic acid (C34:0, 8 methyl-branched carbons)

Names: fatty acid synthase - octa-methyl tetracontatricosanoic acid; FASm340

Source identifiers: BiGG FASm340, ModelSEED rxn10750
MetaNetX MNXR99449
